NFATC2
Type: protein
Organism: Homo sapiens
Identifier: Q13469
Protein name: Nuclear factor of activated T-cells, cytoplasmic 2

Curated causal relations that act on it:
1. GHR (Growth hormone receptor) up-regulates NFATC2 (indirect).
  Evidence (PMID 23612709; Homo sapiens): Activated NFATc2 stimulates myoblast fusion through the increased production of IL-4 and myoferlin. Possible stimuli for NFATc2 activation are PGF2α and GH.
2. Calcineurin (complex: PPP3R1, PPP3CA) up-regulates the activity of NFATC2 by dephosphorylation at Ser276 (PQRSRSPsPQPSSHV), Ser177 (ASSGSSAsFISDTFS), Ser168 (YREPLCLsPASSGSS), Ser213 (QNIPAHYsPRTSPIM), Ser326 (PPKMWKTsPDPSPVS), Ser221 (PRTSPIMsPRTSLAE), Ser217 (AHYSPRTsPIMSPRT), Ser280 (RSPSPQPsSHVAPQD), Ser172 (LCLSPASsGSSASFI), Ser175 (SPASSGSsASFISDT), Ser180 (GSSASFIsDTFSPYT), Ser174 (LSPASSGsSASFISD), Ser274 (ASPQRSRsPSPQPSS), Ser171 (PLCLSPAsSGSSASF), Ser268 (VALPPGAsPQRSRSP).
  Evidence (PMID 11030334; Homo sapiens, HeLa cell): NFAT1 is phosphorylated on fourteen conserved phosphoserine residues in its regulatory domain, thirteen of which are dephosphorylated upon stimulation. Dephosphorylation of all thirteen residues is required to mask a nuclear export signal (NES), cause full exposure of a nuclear localization signal (NLS), and promote transcriptional activity
  Evidence (PMID 21880741; Homo sapiens): Calcineurin directly dephosphorylates nfat resulting in the nuclear import of nfat.
3. Calcineurin (complex: PPP3R1, PPP3CA) up-regulates NFATC2 by dephosphorylation.
  Evidence (PMID 18676376; Homo sapiens): Calcineurin dephosphorylates members of the nuclear factor of activated T cells (NFAT)2 transcription factor family, allowing NFAT to translocate to the nucleus where it cooperates with other transcription factors to induce transcription of target genes.
  Evidence (PMID 21880741; Homo sapiens): Calcineurin directly dephosphorylates nfat resulting in the nuclear import of nfat.
4. PP2B (protein family: PPP3CB, PPP3CC, PPP3CA) up-regulates NFATC2 by dephosphorylation.
  Evidence (PMID 18676376; Homo sapiens; inferred from 70% family members): Calcineurin dephosphorylates members of the nuclear factor of activated T cells (NFAT)2 transcription factor family, allowing NFAT to translocate to the nucleus where it cooperates with other transcription factors to induce transcription of target genes.
5. PPP3CA (Protein phosphatase 3 catalytic subunit alpha) up-regulates the activity of NFATC2 by dephosphorylation at Ser180 (GSSASFIsDTFSPYT), Ser274 (ASPQRSRsPSPQPSS), Ser326 (PPKMWKTsPDPSPVS), Ser280 (RSPSPQPsSHVAPQD), Ser171 (PLCLSPAsSGSSASF), Ser175 (SPASSGSsASFISDT), Ser172 (LCLSPASsGSSASFI), Ser268 (VALPPGAsPQRSRSP), Ser168 (YREPLCLsPASSGSS), Ser276 (PQRSRSPsPQPSSHV), Ser213 (QNIPAHYsPRTSPIM), Ser217 (AHYSPRTsPIMSPRT), Ser221 (PRTSPIMsPRTSLAE), Ser174 (LSPASSGsSASFISD), Ser177 (ASSGSSAsFISDTFS).
  Evidence (PMID 11030334; Homo sapiens, HeLa cell): NFAT1 is phosphorylated on fourteen conserved phosphoserine residues in its regulatory domain, thirteen of which are dephosphorylated upon stimulation. Dephosphorylation of all thirteen residues is required to mask a nuclear export signal (NES), cause full exposure of a nuclear localization signal (NLS), and promote transcriptional activity
6. PPP3CA (Protein phosphatase 3 catalytic subunit alpha) up-regulates NFATC2 by dephosphorylation.
  Evidence (PMID 18676376; Homo sapiens): Calcineurin dephosphorylates members of the nuclear factor of activated T cells (NFAT)2 transcription factor family, allowing NFAT to translocate to the nucleus where it cooperates with other transcription factors to induce transcription of target genes.
  Evidence (PMID 21880741; Homo sapiens): Calcineurin directly dephosphorylates nfat resulting in the nuclear import of nfat.
7. PPP3CB (Serine/threonine-protein phosphatase 2B catalytic subunit beta isoform) up-regulates the activity of NFATC2 by dephosphorylation at Ser180 (GSSASFIsDTFSPYT), Ser221 (PRTSPIMsPRTSLAE), Ser280 (RSPSPQPsSHVAPQD), Ser326 (PPKMWKTsPDPSPVS), Ser171 (PLCLSPAsSGSSASF), Ser168 (YREPLCLsPASSGSS), Ser177 (ASSGSSAsFISDTFS), Ser213 (QNIPAHYsPRTSPIM), Ser175 (SPASSGSsASFISDT), Ser172 (LCLSPASsGSSASFI), Ser276 (PQRSRSPsPQPSSHV), Ser274 (ASPQRSRsPSPQPSS), Ser268 (VALPPGAsPQRSRSP), Ser174 (LSPASSGsSASFISD), Ser217 (AHYSPRTsPIMSPRT).
  Evidence (PMID 11030334; Homo sapiens, HeLa cell): NFAT1 is phosphorylated on fourteen conserved phosphoserine residues in its regulatory domain, thirteen of which are dephosphorylated upon stimulation. Dephosphorylation of all thirteen residues is required to mask a nuclear export signal (NES), cause full exposure of a nuclear localization signal (NLS), and promote transcriptional activity
8. PPP3CB (Serine/threonine-protein phosphatase 2B catalytic subunit beta isoform) up-regulates NFATC2 by dephosphorylation.
  Evidence (PMID 18676376; Homo sapiens): Calcineurin dephosphorylates members of the nuclear factor of activated T cells (NFAT)2 transcription factor family, allowing NFAT to translocate to the nucleus where it cooperates with other transcription factors to induce transcription of target genes.
9. PPP3CC (Serine/threonine-protein phosphatase 2B catalytic subunit gamma isoform) up-regulates the activity of NFATC2 by dephosphorylation at Ser180 (GSSASFIsDTFSPYT), Ser175 (SPASSGSsASFISDT), Ser217 (AHYSPRTsPIMSPRT), Ser213 (QNIPAHYsPRTSPIM), Ser168 (YREPLCLsPASSGSS), Ser326 (PPKMWKTsPDPSPVS), Ser276 (PQRSRSPsPQPSSHV), Ser177 (ASSGSSAsFISDTFS), Ser172 (LCLSPASsGSSASFI), Ser221 (PRTSPIMsPRTSLAE), Ser280 (RSPSPQPsSHVAPQD), Ser174 (LSPASSGsSASFISD), Ser268 (VALPPGAsPQRSRSP), Ser274 (ASPQRSRsPSPQPSS), Ser171 (PLCLSPAsSGSSASF).
  Evidence (PMID 11030334; Homo sapiens, HeLa cell): NFAT1 is phosphorylated on fourteen conserved phosphoserine residues in its regulatory domain, thirteen of which are dephosphorylated upon stimulation. Dephosphorylation of all thirteen residues is required to mask a nuclear export signal (NES), cause full exposure of a nuclear localization signal (NLS), and promote transcriptional activity
10. PPP3CC (Serine/threonine-protein phosphatase 2B catalytic subunit gamma isoform) up-regulates NFATC2 by dephosphorylation.
  Evidence (PMID 18676376; Homo sapiens): Calcineurin dephosphorylates members of the nuclear factor of activated T cells (NFAT)2 transcription factor family, allowing NFAT to translocate to the nucleus where it cooperates with other transcription factors to induce transcription of target genes.
11. VRK2 (Serine/threonine-protein kinase VRK2) up-regulates NFATC2 by phosphorylation at Ser31 (PQDELDFsILFDYEY).
  Evidence (PMID 23105117; Homo sapiens): We demonstrate that vrk2 directly interacts and phosphorylates nfat1 in ser-32 within its n-terminal transactivation domain.
12. Calcineurin (complex: PPP3R1, PPP3CA) up-regulates NFATC2 by relocalization.
  Evidence (PMID 11062529; Homo sapiens, skeletal muscle): The ca2+ dependent phosphatase calcineurin induces cardiac and skeletal muscle hypertrophy by a process that involves nf-at nuclear translocation, and activation of mef2c.
13. PPP3CA (Protein phosphatase 3 catalytic subunit alpha) up-regulates NFATC2 by relocalization.
  Evidence (PMID 11062529; Homo sapiens): The ca2+ dependent phosphatase calcineurin induces cardiac and skeletal muscle hypertrophy by a process that involves nf-at nuclear translocation, and activation of mef2c.
14. PPP3CB (Serine/threonine-protein phosphatase 2B catalytic subunit beta isoform) up-regulates NFATC2 by relocalization.
  Evidence (PMID 11062529; Homo sapiens, skeletal muscle): The ca2+ dependent phosphatase calcineurin induces cardiac and skeletal muscle hypertrophy by a process that involves nf-at nuclear translocation, and activation of mef2c.
15. PPP3CC (Serine/threonine-protein phosphatase 2B catalytic subunit gamma isoform) up-regulates NFATC2 by relocalization.
  Evidence (PMID 11062529; Homo sapiens, skeletal muscle): The ca2+ dependent phosphatase calcineurin induces cardiac and skeletal muscle hypertrophy by a process that involves nf-at nuclear translocation, and activation of mef2c.
16. GSK3B (Glycogen synthase kinase-3 beta) down-regulates NFATC2 by phosphorylation.
  Evidence (PMID 15276472; Homo sapiens): Gsk3 was previously shown to directly phosphorylate the n-terminal regulatory domain of nfatc1, thus antagonizing the action of calcineurin and inhibiting nuclear shuttling of nfat.
17. MAPK8 (Mitogen-activated protein kinase 8) down-regulates NFATC2 by phosphorylation.
  Evidence (PMID 14517246; Homo sapiens, T-lymphocyte): Jnks directly phosphorylate nuclear factor of activated t-cell (nfat) transcription factors, thus antagonizing the effects of calcium-regulated signaling through the protein phosphatase calcineurin jnk directly regulated nuclear factor of activated t-cell (nfat) activation in culture and in transgenic mice containing an nfat-dependent luciferase reporter.
18. MAPK9 (Mitogen-activated protein kinase 9) down-regulates NFATC2 by phosphorylation.
  Evidence (PMID 14517246; Homo sapiens, T-lymphocyte): Jnks directly phosphorylate nuclear factor of activated t-cell (nfat) transcription factors, thus antagonizing the effects of calcium-regulated signaling through the protein phosphatase calcineurin
19. MDM2 (E3 ubiquitin-protein ligase Mdm2) down-regulates the quantity of NFATC2 by ubiquitination.
  Evidence (PMID 24777531; Homo sapiens): MDM2 negatively regulates NFATc2 and T cell activation. The E3 ubiquitin ligase MDM2 is known to induce NFATc2 ubiquitination in a breast cancer cell line 24.